RHEA:65848: 3-oxo-Delta(1)-steroid hydratase/dehydrogenase

Enzyme classification: EC 1.17.99.11, 3-oxo-Delta(1)-steroid hydratase/dehydrogenase
Equation: a 3-oxo-Delta(1)-steroid + A + H2O = a steroid 1,3-dione + AH2
Left side:
- a 3-oxo-Delta(1)-steroid [3-oxo-Δ1 steroid]: CHEBI:20156; formula C19H27OR, charge 0; SMILES *C1CCC2C3CCC4CC(=O)C=CC4(C)C3CCC12C
- A [hydrogen acceptor]: CHEBI:13193; formula R, charge 0; SMILES *
- H2O [water]: CHEBI:15377; formula H2O, charge 0; SMILES O
Right side:
- a steroid 1,3-dione [steroid 1,3-dione]: CHEBI:157751; formula C19H27O2R, charge 0; SMILES *C1CCC2C3CCC4CC(=O)CC(=O)C4(C)C3CCC12C
- AH2 [hydrogen donor]: CHEBI:17499; formula H2R, charge 0; SMILES [H]*[H]
Reaction SMILES (left to right): *C1CCC2C3CCC4CC(=O)C=CC4(C)C3CCC12C.*.[H]O[H]>>*C1CCC2C3CCC4CC(=O)CC(=O)C4(C)C3CCC12C.[H]*[H]
Status: approved, chemically balanced.
Cross-references: MetaCyc RXN-21497
Comment: Multi-step reaction: RHEA:65852 and RHEA:65856
General form of 2 reaction(s):
- Delta(1)-dihydrotestosterone + A + H2O = 17beta-hydroxyandrostan-1,3-dione + AH2 (RHEA:65860)
- 5alpha-androst-1-ene-3,17-dione + A + H2O = 5alpha-androstan-1,3,17-trione + AH2 (RHEA:65864)

Literature: PMID:26872041
